Synaptic vesicle pathway
Organism: Bos taurus. WikiPathways WP3224.
This pathway was inferred from Homo sapiens pathway WP2267 with a 96.0% conversion rate.
Classified as: synaptic vesicle cycle pathway

Pathway depicting synaptic transmission of neurotransmitters from the presynaptic nerve terminal to the synaptic cleft upon depolarization. Synaptotagmin mediated transport along the nerve cell cytoskeleton indicates the initial step of this process. Originally created by Joanna S. Fong and Nathan Salomonis in the Bruce Conklin laboratory 5/12/2000 for use in GenMAPP. Genes associated with neurotransmitter reuptake from the synaptic left were obtained from the Gene Ontology term GO:0001504. For additional information see: http://en.wikipedia.org/wiki/Synaptic_vesicle

Interactions (the order is not curated; it follows the arrows of the diagram):
1. Neurotransmitter is linked to ATP1A2
2. Presynaptic membrane is linked to Fusion
3. Glutamate is linked to (SLC1A3, CLN8, SLC25A4)
4. Dopamine is linked to (SLC22A3, PARK7)
5. L-Glutamine is linked to SLC38A1
6. Serotonin is linked to SLC6A4
7. SYN3 -> Synapsin P+
8. STXBP1 -> (STX1B, STX2, STX1A, STX3)
9. RAB3A is linked to RIMS1
10. Ca2+ -> Ca2+

Also drawn, without a connecting line: (SLC32A1, SLC17A8, SLC17A7, SLC17A6, SLC18A1, SLC18A2, SLC18A3); (UNC13C, UNC13B, UNC13A); SLC32A1; VAMP2; SYT1; NAPA; NSF; ATP; DNM1 [nucleus]; DNM2 [nucleus]; CACNA1A; DNM1L; DNM3; CACNA1B

Genes and proteins (50): SYN1, RAB3A, SYN2, SYN3, SYT1, VAMP2, STX1B, STX2, STX1A, STX3, SNAP25, RIMS1, STXBP1, UNC13C, UNC13B, UNC13A, CPLX3, CPLX2, CPLX1, NAPA, NSF, CACNA1A, CACNA1B, SYP, DNM1, DNM1L, DNM2, DNM3, CLTA, CLTC, AP2S1, AP2A1, AP2A2, AP2B1, AP2M1, SLC32A1, SLC17A8, SLC17A7, SLC17A6, SLC18A1, SLC18A2, SLC18A3, SLC22A3, SLC38A1, PARK7, SLC1A3, CLN8, SLC6A4, SLC25A4, ATP1A2

Metabolites: L-Glutamine, Dopamine, ATP, ADP, Serotonin, Glutamate

Diagram labels: Anterograde Transport from the Trans-Golgi Network; Endocytosis; Neurotransmitter Uptake; NSF Attachment Proteins; Vesicle Release; Priming; Pore Formation; Docking; Active Zone T-SNARES; Synaptic cleft; (upon deplolarization)